# PDCD4
Type: protein
Organism: Homo sapiens
Identifier: Q53EL6
Protein name: Programmed cell death protein 4

Curated causal relations that act on it:
AKT (protein family: AKT1, AKT2, AKT3) down-regulates PDCD4 by phosphorylation at Ser457 (RGRKRFVsEGDGGRL), Ser67 (KRRLRKNsSRDSGRG).
  Evidence (PMID 16357133; Homo sapiens): Our results show that akt specifically phosphorylates ser(67) and ser(457) residues of pdcd4 in vitro and in vivo. We further show that phosphorylation of pdcd4 by akt causes nuclear translocation of pdcd4.
  Evidence (PMID 18296647; Homo sapiens, HEK-293 cell, skin): Both akt and p70(s6k) phosphorylate pdcd4, allowing for binding of the e3-ubiquitin ligase beta-trcp and consequently ubiquitylation.
  Evidence (PMID 17053147; Homo sapiens): Both akt and p70(s6k) phosphorylate pdcd4, allowing for binding of the e3-ubiquitin ligase beta-trcp and consequently ubiquitylation.

AKT1 (RAC-alpha serine/threonine-protein kinase) down-regulates PDCD4 by phosphorylation at Ser67 (KRRLRKNsSRDSGRG), Ser457 (RGRKRFVsEGDGGRL).
  Evidence (PMID 17053147; Homo sapiens): Both akt and p70(s6k) phosphorylate pdcd4, allowing for binding of the e3-ubiquitin ligase beta-trcp and consequently ubiquitylation.
  Evidence (PMID 16357133; Homo sapiens): Our results show that akt specifically phosphorylates ser(67) and ser(457) residues of pdcd4 in vitro and in vivo. We further show that phosphorylation of pdcd4 by akt causes nuclear translocation of pdcd4.
  Evidence (PMID 18296647; Homo sapiens, HEK-293 cell, skin): Both akt and p70(s6k) phosphorylate pdcd4, allowing for binding of the e3-ubiquitin ligase beta-trcp and consequently ubiquitylation.

RPS6KB1 (Ribosomal protein S6 kinase beta-1) down-regulates PDCD4 by phosphorylation at Ser67 (KRRLRKNsSRDSGRG).
  Evidence (PMID 17053147; Homo sapiens): Both akt and p70(s6k) phosphorylate pdcd4, allowing for binding of the e3-ubiquitin ligase beta-trcp and consequently ubiquitylation.
  Evidence (PMID 18296647; Homo sapiens, HEK-293 cell, skin): Both akt and p70(s6k) phosphorylate pdcd4, allowing for binding of the e3-ubiquitin ligase beta-trcp and consequently ubiquitylation.

RPS6KB2 (Ribosomal protein S6 kinase beta-2) down-regulates PDCD4 by phosphorylation.
  Evidence (PMID 18296647; Homo sapiens, HEK-293 cell, skin): Both akt and p70(s6k) phosphorylate pdcd4, allowing for binding of the e3-ubiquitin ligase beta-trcp and consequently ubiquitylation.

BTRC (F-box/WD repeat-containing protein 1A) down-regulates PDCD4 by ubiquitination.
  Evidence (PMID 18296647; Homo sapiens, HEK-293 cell, skin): Both akt and p70(s6k) phosphorylate pdcd4, allowing for binding of the e3-ubiquitin ligase beta-trcp and consequently ubiquitylation.